Tmem55a, transmembrane protein 55A (Mus musculus)

Lipid-related gene in the LIPID MAPS Proteome Database (LMP004638). Gene ID 72519. UniProt Q9CZX7.

Synonyms: 2610319K07Rik; AI315591; AV001360
Alternate names: type 2 phosphatidylinositol 4,5-bisphosphate 4-phosphatase; ptdIns-4,5-P2 4-Ptase II; type 2 PtdIns-4,5-P2 4-Ptase; type II phosphatidylinositol 4,5-bisphosphate 4-phosphatase
Map Location: 4 A1-A2 4
EC Number: 3.1.3.78
Catalytic Activity: 1-phosphatidyl-1D-myo-inositol 4,5- bisphosphate + H(2)O = 1-phosphatidyl-1D-myo-inositol 5-phosphate + phosphate.
Catalytic Activity: 1-phosphatidyl-myo-inositol 4,5-bisphosphate + H(2)O = 1-phosphatidyl-1D-myo-inositol 5-phosphate + phosphate.
Function: Catalyzes the hydrolysis of the 4-position phosphate of phosphatidylinositol 4,5-bisphosphate. Does not hydrolyze phosphatidylinositol 3,4,5-trisphosphate, phosphatidylinositol 3,4-bisphosphate, inositol 3,5-bisphosphate, inositol 3,4- bisphosphate, phosphatidylinositol 5-monophosphate, phosphatidylinositol 4-monophosphate and phosphatidylinositol 3- monophosphate (By similarity). {ECO:0000250}.
Subcellular Location: Late endosome membrane {ECO:0000250}; Multi- pass membrane protein {ECO:0000250}. Lysosome membrane {ECO:0000250}; Multi-pass membrane protein {ECO:0000250}.
BioCyc pathways: D-myo-inositol-5-phosphate metabolism; metabolism
GO function: hydrolase activity (IEA)
GO component: endosome (IEA); integral component of membrane (IEA); lysosome (IEA)
Domains: Transmembrane_protein_55A/B